One subsystem of Recon3D, a genome-scale metabolic model of Homo sapiens, version 3.01: 284 reactions and 97 genes (part 1 of 2).

reaction | equation | compartment | EC | gene rule | PMID
Carbonyl Reductase [NADPH] 1 | H+ + NADPH + 15-Dehydro-Prostaglandin E1 <-> NADP+ + Prostaglandin E1 | cytosol | 1.1.1.197 | CBR1 | 8740524, 9740676
RE3568 | Prostaglandin E1 <-> H2O + Prostaglandin-A1 | cytosol | 1.13.11.31 | - | 234423
RE3556 | Prostaglandin-A1 <-> Prostaglandin-C1 | cytosol | 5.3.3.9 | - | 234423
Prostaglandin-A1 Delta-Isomerase | Prostaglandin-C1 <-> Prostaglandin-B1 | cytosol | 5.3.3.9 | - | 234423
Glutathione Transferase | Reduced Glutathione + Prostaglandin-A1 <-> S-(Prostaglandin A1)-Glutathione | cytosol | 2.5.1.18 | - | 9755286
Prostaglandin-E Synthase | Prostaglandin H1 <-> Prostaglandin E1 | cytosol | 5.3.99.3 | - | 9115911, 9732298
Leukotriene C4 Carboxypeptidase | H2O + Leukotriene C4 <-> Glycine + Leukotriene F4 | cytosol | 2.3.2.2 | - | 12729612
Leukotriene D4 Dipeptidase | H2O + Leukotriene D4 <-> Glycine + Leukotriene E4 | cytosol | 3.4.14.6 | - | 11160764, 3001504
Gamma-Glutamyltransferase | L-Glutamate + Leukotriene E4 <-> H2O + Leukotriene F4 | cytosol | 2.3.2.2 | - | 12729612
RE2360 | Acetyl Coenzyme A + Leukotriene E4 <-> H+ + CoA + N-Acetyl-Leukotriene E4 | cytosol | - | - | 10833489, 9526099, 9755286, 9870464
Leukotriene C4 Synthase | Reduced Glutathione + Leukotriene A4 -> Leukotriene C4 | endoplasmic reticulum | 4.4.1.20 | LTC4S or MGST3 or LTC4S or MGST2 | 11160764
Gamma-Glutamyltransferase 5 | H2O + Leukotriene C4 <-> L-Glutamate + Leukotriene D4 | endoplasmic reticulum | 2.3.2.2 | GGT5 | 18357468, 18357469, 6120203
Cytochrome P450 4B1 | Oxygen + Arachidonate + H+ + NADPH -> H2O + NADP+ + 12 Hydroxy Arachidonic Acid | endoplasmic reticulum | 1.14.14.1 | CYP2F1 | 11996015, 15579107, 2574990
Cytochrome P450 4F12/4F2 | Oxygen + Arachidonate + H+ + NADPH -> H2O + NADP+ + W-Hydroxyl Arachidonic Acid | endoplasmic reticulum | 1.14.14.1 | CYP4F12 | 15579107
Cytochrome P450 4F12/4F2 | Oxygen + H+ + NADPH + Leukotriene B4 -> H2O + NADP+ + W-Hydroxyl Leukotriene B4 | endoplasmic reticulum | 1.14.14.1 | CYP4F3 or CYP4F2 or CYP4F12 | 15145985, 15579107, 8026587, 8486631
Cytochrome P450 Leukotriene B4 | 1.5 Oxygen + NADPH + W-Hydroxyl Leukotriene B4 -> 2 H2O + NADP+ + W-Carboxy Leukotriene B4 | endoplasmic reticulum | - | - | 11160764, 2172735, 3001504
Aldehyde Dehydrogenase (NAD+) | H2O + NAD+ + 20-Oxo-Leukotriene B4 <-> 2 H+ + NADH + W-Carboxy Leukotriene B4 | endoplasmic reticulum | 1.2.1.3 | ALDH3A2 or ALDH3A1 | 11368003, 9799565, 9862787
RE3016 | H2O + H+ + W-Carboxy Leukotriene B4 <-> 20-Trihydroxy-Leukotriene-B4 | endoplasmic reticulum | 1.1.1.2 | - | 11368003, 9799565, 9862787
Long-Chain-Fatty-Acid- Coenzyme A Ligase | ATP + CoA + W-Carboxy Leukotriene B4 <-> AMP + Diphosphate + 20 Coenzyme A-20-Oxo-Leukotriene B4 | endoplasmic reticulum | 6.2.1.3 | SLC27A2 or ACSL4 or ACSL3 or ACSL1 or ACSL5 or ACSL6 | 9784915
Alcohol Dehydrogenase | NAD+ + W-Hydroxyl Leukotriene B4 <-> H+ + NADH + 20-Oxo-Leukotriene B4 | endoplasmic reticulum | 1.1.1.1 | - | 11368003, 9799565, 9862787
RE3017 | H2O + 20-Oxo-Leukotriene B4 <-> 20-Dihydroxyleukotriene B4 | endoplasmic reticulum | 1.3.3.6 | - | 11368003, 9799565, 9862787
Leukotriene-B4 20-Monooxygenase | Oxygen + H+ + NADPH + 20-Dihydroxyleukotriene B4 -> H2O + NADP+ + 20-Trihydroxy-Leukotriene-B4 | endoplasmic reticulum | 1.14.13.30 | CYP4F2 or CYP4F3 or CYP4F22 | 11368003, 9799565, 9862787
Leukotriene-B4 20-Monooxygenase | Oxygen + H+ + NADPH + W-Hydroxyl Leukotriene B4 -> H2O + NADP+ + 20-Dihydroxyleukotriene B4 | endoplasmic reticulum | 1.14.13.30 | CYP4F2 or CYP4F3 or CYP4F22 | 11368003, 9799565, 9862787
Cytochrome P450 4F8 | Oxygen + Arachidonate + H+ + NADPH -> H2O + NADP+ + 18 Hydroxy Arachidonic Acid | endoplasmic reticulum | 1.14.14.1 | CYP4F8 | 10405341, 15579107
Prostaglandin G/H Synthase | 2 Oxygen + Arachidonate + H+ + NADPH -> H2O + NADP+ + Prostaglandin H2 | endoplasmic reticulum | 1.14.99.1 | PTGS2 or PTGS1 | 14511332, 1907252
Prostaglandin-H2 D-Isomerase [Precursor] | Prostaglandin H2 <-> Prostaglandin D2 | endoplasmic reticulum | 5.3.99.2 | PTGDS or HPGDS | 9065498, 9353279
RE2079 | Prostaglandin D2 <-> H2O + Prostaglandin J2 | endoplasmic reticulum | - | - | 10200320, 11786541, 8521498, 9755286
RE3421 | Prostaglandin J2 <-> Delta12-Prostaglandin J2 | endoplasmic reticulum | - | - | 11786541, 8521498
RE3524 | Prostaglandin D2 <-> H2O + Delta12-Prostaglandin J2 | endoplasmic reticulum | 3.3.2.6 | - | 9755286
Glutathione Transferase | Reduced Glutathione + Delta12-Prostaglandin J2 <-> S-(9-Deoxy-Delta9,12-Prostaglandin D2)-Glutathione | endoplasmic reticulum | 2.5.1.18 | MGST3 or MGST2 or MGST1 | 9755286
Glutathione Transferase | Reduced Glutathione + Prostaglandin J2 <-> S-(Prostaglandin J2)-Glutathione | endoplasmic reticulum | 2.5.1.18 | MGST3 or MGST2 or MGST1 | 9755286
RE3535 | 2 H+ + Prostaglandin D2 <-> H2O + 9-Deoxy-Delta12-Prostaglandin D2 | endoplasmic reticulum | 1.13.11.34 | - | 9755286
Glutathione Transferase | Reduced Glutathione + 9-Deoxy-Delta12-Prostaglandin D2 <-> S-(9-Deoxy-Delta12-Prostaglandin D2)-Glutathione | endoplasmic reticulum | 2.5.1.18 | MGST3 or MGST2 or MGST1 | 9755286
Prostaglandin E Synthase | Prostaglandin H2 <-> Prostaglandin E2 | endoplasmic reticulum | 5.3.99.3 | PTGES2 or PTGES2 or PTGES or PTGES2 or PTGES or PTGES2 | 11847219
Prostaglandin I2 Synthase | Prostaglandin H2 <-> Prostaglandin I2 | endoplasmic reticulum | 5.3.99.4 | PTGIS | 2120373, 2491846
RE2958 | H2O + Prostaglandin I2 <-> 6-Oxo-Prostaglandin F1Alpha | endoplasmic reticulum | - | - | 10534257
Thromboxane-A Synthase | Prostaglandin H2 -> Thromboxane A2 | endoplasmic reticulum | 5.3.99.5 | TBXAS1 | 10903770, 2491846, 7811713
HMR 1315 | H2O + Thromboxane A2 <-> 9S,11,15S-Trihydroxy-Thromboxa-5Z,13E-Dien-1-Oic Acid | endoplasmic reticulum | - | - | -
RE1978 | H2O + Anandamide <-> Arachidonate + Ethanolamine | cytosol | - | - | 11585048, 12023533, 12060782
Arachidonate 12-Lipoxygenase | Oxygen + Arachidonate -> 12-Hydroperoxyeicosa-5,8,10,14-tetraenoate | cytosol | 1.13.11.31 | ALOX12 | 2217179, 2377602
Arachidonate 12-Lipoxygenase R | Oxygen + Arachidonate -> 12R-Hydroperoxyeicosatetraenoate | cytosol | 1.13.11.31 | ALOX12B | 9618483
Arachidonate 15-Lipoxygenase | Oxygen + Arachidonate -> 15S-Hydroperoxyeicosatetraenoate | cytosol | 1.13.11.33 | ALOX15B or ALOX15 | 11839751
RE3490 | 15S-Hydroperoxyeicosatetraenoate <-> H2O + 15(S)-(15R)-15-Hydroxyeicosa-5Z,8Z,11Z,13E,17Z-Pentaenoate | cytosol | 3.1.2.2 | - | 11034610
Arachidonate 5-Lipoxygenase | Oxygen + Arachidonate -> 5(S)-Hydroperoxyeicosatetraenoic Acid | cytosol | 1.13.11.34 | ALOX5 | 2829172
Arachidonate 5-Lipoxygenase | 5(S)-Hydroperoxyeicosatetraenoic Acid -> H2O + Leukotriene A4 | cytosol | 1.13.11.34 | ALOX5 | 11160764, 2829172
Leukotriene A-4 Hydrolase | H2O + Leukotriene A4 -> Leukotriene B4 | cytosol | 3.3.2.6 | LTA4H | 7918238
Carbonyl Reductase (NADPH) | NAD+ + Leukotriene B4 <-> H+ + NADH + 12-Oxo-Leukotriene B4 | cytosol | 1.1.1.184 | CBR3 or CBR1 | 11368003, 9799565, 9862787
Glutathione Transferase | Reduced Glutathione + 12-Oxo-Leukotriene B4 <-> 12-Oxo-C-Ltb3 | cytosol | 2.5.1.18 | - | 8244977
Carbonyl Reductase (NADPH) | H+ + NADPH + 12-Oxo-C-Ltb3 <-> NADP+ + 10,11-Dihydro-12R-Hydroxy-Leukotriene C4 | cytosol | 1.1.1.184 | CBR3 or CBR1 | 8244977
Leukotriene-B4 20-Monooxygenase | Oxygen + H+ + NADPH + 12-Oxo-Leukotriene B4 -> H2O + NADP+ + 12-Oxo-20-Hydroxy-Leukotriene B4 | cytosol | 1.14.13.30 | - | 11368003, 9799565, 9862787
Leukotriene-B4 20-Monooxygenase | Oxygen + H+ + NADPH + 12-Oxo-20-Hydroxy-Leukotriene B4 -> H2O + NADP+ + 12-Oxo-20-Dihydroxy-Leukotriene B4 | cytosol | 1.14.13.30 | - | 11368003, 9799565, 9862787
Leukotriene-B4 20-Monooxygenase | Oxygen + H+ + NADPH + 12-Oxo-20-Dihydroxy-Leukotriene B4 -> H2O + NADP+ + 12-Oxo-20-Trihydroxy-Leukotriene B4 | cytosol | 1.14.13.30 | - | 11368003, 9799565, 9862787
RE3022 | 12-Oxo-20-Trihydroxy-Leukotriene B4 <-> H2O + H+ + 12-Oxo-20-Carboxy-Leukotriene B4 | cytosol | 5.3.3.8 | - | 11368003, 9799565, 9862787
Carbonyl Reductase (NADPH) | H+ + NADPH + 12-Oxo-20-Carboxy-Leukotriene B4 <-> NADP+ + 12-Oxo-10,11-Dihydro-20-Cooh-Ltb4 | cytosol | 1.1.1.184 | CBR3 or CBR1 | 8244977, 9862787
RE3021 | 12-Oxo-20-Dihydroxy-Leukotriene B4 <-> H2O + 12,20-Dioxo-Leukotriene B4 | cytosol | 1.1.1.35 | - | 11368003, 9799565, 9862787
RE3430 | H+ + NADH + 12-Oxo-Leukotriene B4 <-> NAD+ + 10,11-Dihydro-12-Oxo-Ltb4 | cytosol | 1.4.3.6 | CBR1 | 8244977, 9862787
Carbonyl Reductase (NADPH) | H+ + NADPH + 10,11-Dihydro-12-Oxo-Ltb4 <-> NADP+ + 10,11-Dihydro-Leukotriene B4 | cytosol | 1.1.1.184 | CBR3 or CBR1 | 8244977, 9862787
RE3431 | 10,11-Dihydro-Leukotriene B4 <-> 10,11-Dihydro-12-Epi-Leukotriene B4 | cytosol | 2.5.1.10 | - | 8244977, 9862787
Leukotriene-B4 20-Monooxygenase | Oxygen + H+ + NADPH + 10,11-Dihydro-12-Epi-Leukotriene B4 -> H2O + NADP+ + 20-Oh-10,11-Dihydro-Leukotriene B4 | cytosol | 1.14.13.30 | - | 8244977, 9862787
Leukotriene-B4 20-Monooxygenase | Oxygen + H+ + NADPH + 20-Oh-10,11-Dihydro-Leukotriene B4 -> H2O + NADP+ + 10,11-Dihydro-20-Dihydroxy-Leukotriene B4 | cytosol | 1.14.13.30 | - | 8244977, 9862787
Leukotriene-B4 20-Monooxygenase | Oxygen + H+ + NADPH + 10,11-Dihydro-20-Dihydroxy-Leukotriene B4 -> H2O + NADP+ + 10,11-Dihydro-20-Trihydroxy-Leukotriene B4 | cytosol | 1.14.13.30 | - | 8244977, 9862787
RE3437 | 10,11-Dihydro-20-Trihydroxy-Leukotriene B4 <-> H2O + H+ + 20-COOH-10,11-Dihydro-Leukotriene B4 | cytosol | 2.3.1.16 | - | 8244977, 9862787
Carbonyl Reductase (NADPH) | H+ + NADPH + W-Carboxy Leukotriene B4 <-> NADP+ + 20-COOH-10,11-Dihydro-Leukotriene B4 | cytosol | 1.1.1.184 | CBR3 or CBR1 | 8847485, 9862787
Long-Chain-Fatty-Acid- Coenzyme A Ligase | ATP + CoA + 10,11-Dihydro-Leukotriene B4 <-> AMP + Diphosphate + 10,11-Dihydro-Ltb4 Coenzyme A | cytosol | 6.2.1.3 | ACSL6 | 9784915
Prostaglandin G/H Synthase | 2 Oxygen + H+ + NADPH + Arachidonate -> H2O + NADP+ + Prostaglandin H2 | cytosol | 1.14.99.1 | PTGS2 or PTGS1 | 14511332, 1907252
Prostaglandin-H2 D-Isomerase [Precursor] | Prostaglandin H2 <-> Prostaglandin D2 | cytosol | 5.3.99.2 | PTGDS or HPGDS | 9065498, 9353279
RE3422 | Prostaglandin D2 <-> H2O + 15-Deoxy-Pgd2 | cytosol | 1.4.3.6 | - | 11786541, 8521498
(5Z, 13E)- (15S)-9Alpha, 11Alpha, 15-Trihydroxyprosta-5, 13-Dienoate:NADP+ 11-Oxidoreductase | H+ + NADPH + Prostaglandin D2 <-> NADP+ + Prostaglandin F2Alpha | cytosol | 1.1.1.188 | AKR1C3 | -
Prostaglandin-F Synthase | NADP+ + Prostaglandin F2Alpha <-> H+ + NADPH + Prostaglandin H2 | cytosol | 1.1.1.188 | - | 12543809, 7948008
Thromboxane-A Synthase | Prostaglandin H2 <-> 2 H+ + Malonic Dialdehyde + (12S)-12-hydroxyheptadeca-5,8,10-trienoic acid (12S-HHT) | cytosol | 5.3.99.5 | - | 11097184, 6440597, 6812567
Prostaglandin-E Synthase | Prostaglandin H2 -> Prostaglandin E2 | cytosol | 5.3.99.3 | PTGES3 or PTGES2 or PTGES | 10922363
Carbonyl Reductase [NADPH] 1 | H+ + NADPH + Prostaglandin E2 -> NADP+ + Prostaglandin F2Alpha | cytosol | 1.1.1.197 | CBR1 | 8740524, 9740676
Formation of 15-Keto-Prostaglandin F2A | NAD+ + Prostaglandin F2Alpha <-> H+ + NADH + 15-Keto-Prostaglandin F2A | cytosol | 1.1.1.141, 1.1.1.196 | HPGD | 21962087
HMR 1325 | NAD+ + Prostaglandin F2Alpha -> H+ + NADH + Prostaglandin H2 | cytosol | 1.1.1.188 | AKR1C3 | -
(5Z, 13E)- (15S)-9Alpha, 11Alpha, 15-Trihydroxyprosta-5, 13-Dienoate:NAD+ 15-Oxidoreductase | H+ + NADH + 9S,11R-Dihydroxy-15-Oxo-5Z,13E-Prostadienoic Acid <-> NAD+ + Prostaglandin F2Alpha | cytosol | - | - | -
RE2067 | H2O + Prostaglandin Pge2 1-Glyceryl Ester <-> H+ + Prostaglandin E2 + Glycerol | cytosol | 3.1.1.2 | - | 11447235
RE2068 | H2O + Prostaglandin Pge2 3-Glyceryl Ester <-> H+ + Prostaglandin E2 + Glycerol | cytosol | - | - | 11447235
HMR_1341 | H2O + Prostaglandin Pge2 Glyceryl Ester <-> H+ + Prostaglandin E2 + Glycerol | cytosol | 3.1.-.- | - | 11447235
RE2069 | Prostaglandin E2 <-> H2O + Prostaglandin-B2 | cytosol | - | - | 11447235
Prostaglandin-A1 Delta-Isomerase | Prostaglandin-C2 <-> Prostaglandin-B2 | cytosol | 5.3.3.9 | - | 234423
HMR 1321 | H2O + Prostaglandin-A2 <-> Prostaglandin E2 | cytosol | 4.2.1.- | RPP14 or SCARF2 | 10200320, 234423
HMR 1332 | H2O + Prostaglandin J2 <-> Prostaglandin D2 | cytosol | 1.1.1.184, 1.1.1.189 | - | 9755286, 10200320, 11786541, 8521498
(5Z, 13E)- (15S)-9Alpha, 15-Dihydroxy-11-Oxoprosta-5, 13-Dienoate:NADP+ 15-Oxidoreductase | H+ + NADPH + 9S-Hydroxy-11,15-Dioxo-5Z,13E-Prostadienoic Acid <-> NADP+ + Prostaglandin D2 | cytosol | - | - | -
HMR_1338 | H2O + 9S-Hydroxy-11-Oxo-5Z,12E,14E-Prostatrienoic Acid <-> Prostaglandin D2 | cytosol | 5.3.99.2 | - | -
HMR_1383 | H2O + 9-Deoxy-Delta12-Prostaglandin D2 <-> 2 H+ + Prostaglandin D2 | cytosol | 6.3.4.14 | - | 9755286
RE3449C | 5 H+ + 3 Arachidonate + 5 Superoxide <-> 4 H2O + 3 9-Peroxy-5Z,7E,11Z,14Z-Eicosatetraenoate | cytosol | - | - | 2123555
RE3451C | Oxygen + L-Ascorbate + 9-Peroxy-5Z,7E,11Z,14Z-Eicosatetraenoate -> Monodehydroascorbate + 9,11-Cycloperoxy-5-Hydroperoxy-6E,14Z-Eicosadienoate | cytosol | - | - | 2123555
RE3450C | 2 H+ + 2 L-Ascorbate + 9,11-Cycloperoxy-5-Hydroperoxy-6E,14Z-Eicosadienoate -> H2O + 2 Dehydroascorbide + 5,9,11-Trihydroxyprosta-6E,14Z-Dien-1-Oate | cytosol | - | - | 2123555
RE3452C | 5 H+ + 3 Arachidonate + 5 Superoxide <-> 4 H2O + 3 12-Peroxy-5Z,8Z,10E,14Z-Eicosatetraenoate | cytosol | - | - | 2123555
RE3454C | Oxygen + L-Ascorbate + 12-Peroxy-5Z,8Z,10E,14Z-Eicosatetraenoate -> Monodehydroascorbate + 11,15-Cyclo-12,14-Cycloperoxy-8-Hydroperoxy-5Z,9E-Eicosadienoic | cytosol | - | - | 2123555
RE3453C | 4 H+ + 11,15-Cyclo-12,14-Cycloperoxy-8-Hydroperoxy-5Z,9E-Eicosadienoic <-> H2O + 11,15-Cyclo-8,12,14-Trihydroxy-(5Z,9E)-Eicosadienoic Acid | cytosol | - | - | 2123555
RE3455C | 5 Oxygen + 4 Arachidonate -> 2 H2O + 4 8-Peroxy-5Z,9E,11Z,14Z-Eicosatetraenoate | cytosol | - | - | 2123555
RE3457C | Oxygen + L-Ascorbate + 8-Peroxy-5Z,9E,11Z,14Z-Eicosatetraenoate -> Monodehydroascorbate + 5,9-Cyclo-6,8-Cycloperoxy-12-Hydroperoxy-(10E,14Z)-Eicosadienoic Acid | cytosol | - | - | 2123555
RE3456C | 2 H+ + 2 L-Ascorbate + 5,9-Cyclo-6,8-Cycloperoxy-12-Hydroperoxy-(10E,14Z)-Eicosadienoic Acid -> H2O + 2 Dehydroascorbide + 5,9-Cyclo-6,8,12-Trihydroxy-(10E,14Z)-Eicosadienoic Acid | cytosol | - | - | 2123555
RE3458C | 5 H+ + 3 Arachidonate + 5 Superoxide <-> 4 H2O + 3 11-Peroxy-5Z,8Z,12E,14Z-Eicosatetraenoate | cytosol | - | - | 2123555
RE3460C | Oxygen + L-Ascorbate + 11-Peroxy-5Z,8Z,12E,14Z-Eicosatetraenoate -> Monodehydroascorbate + 9,11-Cycloperoxy-15-Hydroperoxy-5Z,13E-Eicosadienoate | cytosol | - | - | 2123555
RE3459C | 4 H+ + 9,11-Cycloperoxy-15-Hydroperoxy-5Z,13E-Eicosadienoate <-> H2O + 9,11,15-Trihydroxyprosta-5Z,13E-Dien-1-Oate | cytosol | - | - | 2123555
Phosphatidate Phosphatase | H2O + 1-Lyso-2-Arachidonoyl-Phosphatidate <-> Orthophosphate + 2-Arachidonoylglycerol | cytosol | 3.1.3.4 | PLPP1 or PLPP3 | 11641243
Prostaglandin-Endoperoxide Synthase | Oxygen + 2-Arachidonoylglycerol -> 12-Hydroperoxyeicosatetraenoate Glyceryl Ester | cytosol | 1.14.99.1 | - | 12244105
Phosphatidate Phosphatase | H2O + 1-Lyso-2-Arachidonoyl-Phosphatidate <-> Orthophosphate + 2-Arachidonoylglycerol | Golgi apparatus | 3.1.3.4 | PLPP3 | 11641243
Phosphatidate Phosphatase | H2O + 1-Lyso-2-Arachidonoyl-Phosphatidate <-> Orthophosphate + 2-Arachidonoylglycerol | endoplasmic reticulum | 3.1.3.4 | PLPP3 | 11641243
Prostaglandin-Endoperoxide Synthase | Oxygen + 2-Arachidonoylglycerol -> 12-Hydroperoxyeicosatetraenoate Glyceryl Ester | endoplasmic reticulum | 1.14.99.1 | PTGS1 or PTGS2 | 12244105
RE2078 | Prostaglandin E2 <-> H2O + Prostaglandin-A2 | mitochondrion | - | - | 10200320, 234423
Glutathione Transferase | Reduced Glutathione + Prostaglandin-A2 <-> S-(Prostaglandin A2)-Glutathione | mitochondrion | 2.5.1.18 | GSTZ1 or MGST1 or GSTK1 | 9755286
RE2360 | Acetyl Coenzyme A + Leukotriene E4 <-> CoA + H+ + N-Acetyl-Leukotriene E4 | nucleus | 2.3.1.1 | NAA10 | 10833489, 9526099, 9755286, 9870464
Carbonyl Reductase (NADPH) | NAD+ + Leukotriene B4 <-> H+ + NADH + 12-Oxo-Leukotriene B4 | mitochondrion | 1.1.1.184 | DHRS4 | 11368003, 9799565, 9862787
Glutathione Transferase | Reduced Glutathione + 12-Oxo-Leukotriene B4 <-> 12-Oxo-C-Ltb3 | mitochondrion | 2.5.1.18 | GSTZ1 or MGST1 or GSTK1 | 8244977
Carbonyl Reductase (NADPH) | H+ + NADPH + 12-Oxo-C-Ltb3 <-> NADP+ + 10,11-Dihydro-12R-Hydroxy-Leukotriene C4 | mitochondrion | 1.1.1.184 | DHRS4 | 8244977
RE3430 | H+ + NADH + 12-Oxo-Leukotriene B4 <-> NAD+ + 10,11-Dihydro-12-Oxo-Ltb4 | mitochondrion | 1.14.13.30 | - | 8244977, 9862787
Carbonyl Reductase (NADPH) | H+ + NADPH + 10,11-Dihydro-12-Oxo-Ltb4 <-> NADP+ + 10,11-Dihydro-12-Epi-Leukotriene B4 | mitochondrion | 1.1.1.184 | DHRS4 | 8244977, 9862787
Long-Chain-Fatty-Acid- Coenzyme A Ligase | CoA + ATP + 10,11-Dihydro-12-Epi-Leukotriene B4 <-> AMP + Diphosphate + 10,11-Dihydro-Ltb4 Coenzyme A | mitochondrion | 6.2.1.3 | ACSL4 or ACSL3 or ACSL1 or ACSL5 or ACSL6 | 9784915
Acyl Coenzyme A Oxidase | Oxygen + 10,11-Dihydro-Ltb4 Coenzyme A -> Hydrogen Peroxide + 5(S),12(R)-Dihydroxy-Eicosa-2,8-Trans-6,14-Cis-Tetraenoyl Coenzyme A | mitochondrion | 1.3.3.6 | ACOX1 | 11368003, 9862787
Enoyl Coenzyme A Hydratase | H2O + 5(S),12(R)-Dihydroxy-Eicosa-2,8-Trans-6,14-Cis-Tetraenoyl Coenzyme A <-> 3(S),5(S),12(R)-Trihydroxy-Eicosa-8-Trans-6,14-Cis-Trienoyl Coenzyme A | mitochondrion | 4.2.1.17 | ECHS1 or HADHA or EHHADH or HADHB | 11368003, 9862787
3-Hydroxyacyl Coenzyme A Dehydrogenase | NAD+ + 3(S),5(S),12(R)-Trihydroxy-Eicosa-8-Trans-6,14-Cis-Trienoyl Coenzyme A <-> H+ + NADH + 3-Oxo-5(S),12(R)-Dihydroxy-Eicosa-8-Trans-6,14-Cis-Trienoyl Coenzyme A | mitochondrion | 1.1.1.35 | HSD17B4 or EHHADH or HADH or HSD17B10 | 11368003, 9862787
Acetyl Coenzyme A C-Acyltransferase | CoA + 3-Oxo-5(S),12(R)-Dihydroxy-Eicosa-8-Trans-6,14-Cis-Trienoyl Coenzyme A <-> Acetyl Coenzyme A + 3(S),10(R)-Oh-Octadeca-6-Trans-4,12-Cis-Trienoyl Coenzyme A | mitochondrion | 2.3.1.16 | ACAA2 or HADHB or HADHA | 11368003, 9862787
Palmitoyl Coenzyme A Hydrolase | H2O + 3(S),10(R)-Oh-Octadeca-6-Trans-4,12-Cis-Trienoyl Coenzyme A <-> H+ + CoA + 3(S),10(R)-Oh-Octadeca-6-Trans-4,12-Cis-Trienoate | mitochondrion | 3.1.2.2 | ACOT2 or ACOT7 | 11673457
Acetyl Coenzyme A C-Acyltransferase | CoA + 3,5-Dioxo-12(R)-Hydroxy-Eicosa-8E,10E,14Z-Trienoyl Coenzyme A <-> Acetyl Coenzyme A + 3-Oxo-10(R)-Hydroxy-Octadeca-6E,8E,12Z-Trienoyl Coenzyme A | mitochondrion | 2.3.1.16 | ACAA2 or HADHB or HADHA | 7649996
Palmitoyl Coenzyme A Hydrolase | H2O + 3-Oxo-10(R)-Hydroxy-Octadeca-6E,8E,12Z-Trienoyl Coenzyme A <-> H+ + CoA + 3-Oxo-10(R)-Hydroxy-Octadeca-6E,8E,12Z-Trienoate | mitochondrion | 3.1.2.2 | ACOT2 or ACOT7 | 11673457
Acetyl Coenzyme A C-Acyltransferase | CoA + 3,5-Dioxo-12(S)-Hydroxy-Eicosa-8E,10E,14Z-Trienoyl Coenzyme A <-> Acetyl Coenzyme A + 3-Oxo-10(S)-Hydroxy-Octadeca-6E,8E,12Z-Trienoyl Coenzyme A | mitochondrion | 2.3.1.16 | ACAA2 or HADHB or HADHA | 7649996
Palmitoyl Coenzyme A Hydrolase | H2O + 3-Oxo-10(S)-Hydroxy-Octadeca-6E,8E,12Z-Trienoyl Coenzyme A <-> H+ + CoA + 3-Oxo-10(S)-Hydroxy-Octadeca-6E,8E,12Z-Trienoate | mitochondrion | 3.1.2.2 | ACOT2 or ACOT7 | 11673457
Acetyl Coenzyme A C-Acyltransferase | CoA + 18,20-Dioxo-20 Coenzyme A-Leukotriene B4 <-> Acetyl Coenzyme A + 18 Coenzyme A-18-Oxo-Dinorleukotriene B4 | mitochondrion | 2.3.1.16 | ACAA2 or HADHB or HADHA | 12054595
Palmitoyl Coenzyme A Hydrolase | H2O + 18 Coenzyme A-18-Oxo-Dinorleukotriene B4 <-> H+ + CoA + Omega-Carboxy-Trinor-Leukotriene B4 | mitochondrion | 3.1.2.2 | ACOT2 or ACOT7 | 11673457
Carbonyl Reductase (NADPH) | NAD+ + Leukotriene B4 <-> H+ + NADH + 12-Oxo-Leukotriene B4 | endoplasmic reticulum | 1.1.1.184 | - | 11368003, 9799565, 9862787
Glutathione Transferase | Reduced Glutathione + 12-Oxo-Leukotriene B4 <-> 12-Oxo-C-Ltb3 | endoplasmic reticulum | 2.5.1.18 | MGST3 or MGST2 or MGST1 | 8244977
Leukotriene-B4 20-Monooxygenase | Oxygen + H+ + NADPH + 12-Oxo-Leukotriene B4 -> H2O + NADP+ + 12-Oxo-20-Hydroxy-Leukotriene B4 | endoplasmic reticulum | 1.14.13.30 | CYP4F2 or CYP4F3 or CYP4F22 | 11368003, 9799565, 9862787
Leukotriene-B4 20-Monooxygenase | Oxygen + H+ + NADPH + 12-Oxo-20-Hydroxy-Leukotriene B4 -> H2O + NADP+ + 12-Oxo-20-Dihydroxy-Leukotriene B4 | endoplasmic reticulum | 1.14.13.30 | CYP4F2 or CYP4F3 or CYP4F22 | 11368003, 9799565, 9862787
Leukotriene-B4 20-Monooxygenase | Oxygen + H+ + NADPH + 12-Oxo-20-Dihydroxy-Leukotriene B4 -> H2O + NADP+ + 12-Oxo-20-Trihydroxy-Leukotriene B4 | endoplasmic reticulum | 1.14.13.30 | CYP4F2 or CYP4F3 or CYP4F22 | 11368003, 9799565, 9862787
Carbonyl Reductase (NADPH) | NAD+ + Leukotriene B4 <-> H+ + NADH + 12-Oxo-Leukotriene B4 | peroxisome | 1.1.1.184 | DHRS4 | 11368003, 9799565, 9862787
Glutathione Transferase | Reduced Glutathione + 12-Oxo-Leukotriene B4 <-> 12-Oxo-C-Ltb3 | peroxisome | 2.5.1.18 | GSTK1 | 8244977
Carbonyl Reductase (NADPH) | H+ + NADPH + 12-Oxo-C-Ltb3 <-> NADP+ + 10,11-Dihydro-12R-Hydroxy-Leukotriene C4 | peroxisome | 1.1.1.184 | DHRS4 | 8244977
RE3430 | H+ + NADH + 12-Oxo-Leukotriene B4 <-> NAD+ + 10,11-Dihydro-12-Oxo-Ltb4 | peroxisome | 1.14.13.30 | - | 8244977, 9862787
Carbonyl Reductase (NADPH) | H+ + NADPH + 10,11-Dihydro-12-Oxo-Ltb4 <-> NADP+ + 10,11-Dihydro-12-Epi-Leukotriene B4 | peroxisome | 1.1.1.184 | DHRS4 | 8244977, 9862787
Long-Chain-Fatty-Acid- Coenzyme A Ligase | CoA + ATP + 10,11-Dihydro-12-Epi-Leukotriene B4 <-> AMP + Diphosphate + 10,11-Dihydro-Ltb4 Coenzyme A | peroxisome | 6.2.1.3 | SLC27A2 or ACSL4 or ACSL3 or ACSL1 or ACSL5 or ACSL6 | 9784915
Acyl Coenzyme A Oxidase | Oxygen + 10,11-Dihydro-Ltb4 Coenzyme A -> Hydrogen Peroxide + 5(S),12(R)-Dihydroxy-Eicosa-2,8-Trans-6,14-Cis-Tetraenoyl Coenzyme A | peroxisome | 1.3.3.6 | ACOX3 or ACAA1 or ACOX2 or ACOX1 | 11368003, 9862787
Enoyl Coenzyme A Hydratase | H2O + 5(S),12(R)-Dihydroxy-Eicosa-2,8-Trans-6,14-Cis-Tetraenoyl Coenzyme A <-> 3(S),5(S),12(R)-Trihydroxy-Eicosa-8-Trans-6,14-Cis-Trienoyl Coenzyme A | peroxisome | 4.2.1.17 | EHHADH | 11368003, 9862787
3-Hydroxyacyl Coenzyme A Dehydrogenase | NAD+ + 3(S),5(S),12(R)-Trihydroxy-Eicosa-8-Trans-6,14-Cis-Trienoyl Coenzyme A <-> H+ + NADH + 3-Oxo-5(S),12(R)-Dihydroxy-Eicosa-8-Trans-6,14-Cis-Trienoyl Coenzyme A | peroxisome | 1.1.1.35 | HSD17B4 or EHHADH | 11368003, 9862787
Acetyl Coenzyme A C-Acyltransferase | CoA + 3-Oxo-5(S),12(R)-Dihydroxy-Eicosa-8-Trans-6,14-Cis-Trienoyl Coenzyme A <-> Acetyl Coenzyme A + 3(S),10(R)-Oh-Octadeca-6-Trans-4,12-Cis-Trienoyl Coenzyme A | peroxisome | 2.3.1.16 | ACAA1 | 11368003, 9862787
Palmitoyl Coenzyme A Hydrolase | H2O + 3(S),10(R)-Oh-Octadeca-6-Trans-4,12-Cis-Trienoyl Coenzyme A <-> H+ + CoA + 3(S),10(R)-Oh-Octadeca-6-Trans-4,12-Cis-Trienoate | peroxisome | 3.1.2.2 | ACOT8 or ACOT4 or BAAT | 11673457
Acetyl Coenzyme A C-Acyltransferase | CoA + 3,5-Dioxo-12(R)-Hydroxy-Eicosa-8E,10E,14Z-Trienoyl Coenzyme A <-> Acetyl Coenzyme A + 3-Oxo-10(R)-Hydroxy-Octadeca-6E,8E,12Z-Trienoyl Coenzyme A | peroxisome | 2.3.1.16 | ACAA1 | 7649996
Palmitoyl Coenzyme A Hydrolase | H2O + 3-Oxo-10(R)-Hydroxy-Octadeca-6E,8E,12Z-Trienoyl Coenzyme A <-> H+ + CoA + 3-Oxo-10(R)-Hydroxy-Octadeca-6E,8E,12Z-Trienoate | peroxisome | 3.1.2.2 | ACOT8 or ACOT4 or BAAT | 11673457
Acetyl Coenzyme A C-Acyltransferase | CoA + 3,5-Dioxo-12(S)-Hydroxy-Eicosa-8E,10E,14Z-Trienoyl Coenzyme A <-> Acetyl Coenzyme A + 3-Oxo-10(S)-Hydroxy-Octadeca-6E,8E,12Z-Trienoyl Coenzyme A | peroxisome | 2.3.1.16 | ACAA1 | 7649996
Palmitoyl Coenzyme A Hydrolase | H2O + 3-Oxo-10(S)-Hydroxy-Octadeca-6E,8E,12Z-Trienoyl Coenzyme A <-> H+ + CoA + 3-Oxo-10(S)-Hydroxy-Octadeca-6E,8E,12Z-Trienoate | peroxisome | 3.1.2.2 | ACOT8 or ACOT4 or BAAT | 11673457
Acetyl Coenzyme A C-Acyltransferase | CoA + 18,20-Dioxo-20 Coenzyme A-Leukotriene B4 <-> Acetyl Coenzyme A + 18 Coenzyme A-18-Oxo-Dinorleukotriene B4 | peroxisome | 2.3.1.16 | ACAA1 | 12054595
Palmitoyl Coenzyme A Hydrolase | H2O + 18 Coenzyme A-18-Oxo-Dinorleukotriene B4 <-> H+ + CoA + Omega-Carboxy-Trinor-Leukotriene B4 | peroxisome | 3.1.2.2 | ACOT8 or ACOT4 or BAAT | 11673457
Acetyl Coenzyme A C-Acyltransferase | CoA + Coenzyme A-20-Cooh-18-Oxo-Lte4 <-> Acetyl Coenzyme A + Coenzyme A-Omega-Cooh-Dinor-Lte4 | peroxisome | 2.3.1.16 | ACAA1 | 12054595
Palmitoyl Coenzyme A Hydrolase | H2O + Coenzyme A-Omega-Cooh-Dinor-Lte4 <-> H+ + CoA + 18-Carboxy-Dinor-Lte4 | peroxisome | 3.1.2.2 | ACOT8 or ACOT4 or BAAT | 11673457
Acyl Coenzyme A Oxidase | Oxygen + Coenzyme A-Omega-Cooh-Dinor-Lte4 -> Hydrogen Peroxide + Coenzyme A-18-Cooh-16E-Dinor-Lte5 | peroxisome | 1.3.3.6 | ACOX3 or ACAA1 or ACOX2 or ACOX1 | 12054595

Subsystem: Eicosanoid metabolism